Current model of the nutritional regulation of the cell cycle by the TORC1–Greatwall–Endosulfine–PP2A-B55 pathway
Coupling TOR to the Cell Cycle by the Greatwall–Endosulfine–PP2A-B55 Pathway. Livia Pérez-Hidalgo, et al. Biomolecules. 2017 Sep;7(3):59. PMC5618240, F1

Current model of the nutritional regulation of the cell cycle by the TORC1–Greatwall–Endosulfine–PP2A-B55 pathway. In nitrogen-poor media, PP2A-Pab1 is inactivated by the Ppk18–Igo1 pathway. Inactivation of PP2A-Pab1: (1) prevents the dephosphorylation of Cdk1–cyclin B target proteins, including Cdc25 and Wee1 (autocatalytic loop) leading to premature entry into mitosis; (2) prevents the dephosphorylation and inactivation of Gad8, leading to the extension of the G1 phase and sexual differentiation. TORC1: Tor complex 1. Sck1 and Sck2: S6 kinases. Ppk18: Greatwall. Igo1: Endosulfine. PP2A-Pab1: PP2A-B55. Gad8: Akt. Fkh2: Transcription factor forkhead 2.

Text mining of the figure suggests these Homo sapiens genes: CRTC2, FOXG1, CRTC1, CDK1
